Organism: Methanocorpusculum labreanum (strain ATCC 43576 / DSM 4855 / Z)

Member: Cysteate synthase, gene Mlab_0503, UniProt A2SQS1, EC 2.5.1.76
  O-phospho-L-serine + sulfite + H(+) = L-cysteate + phosphate [RHEA:26486]
  Cofactors: pyridoxal 5'-phosphate
  Function: Specifically catalyzes the beta-elimination of phosphate from L-phosphoserine and the beta-addition of sulfite to the dehydroalanine intermediate to produce L-cysteate.
  Evidence for the pathway: by sequence model

Pathway: coenzyme M biosynthesis (cofactor biosynthesis) in Methanocorpusculum labreanum (strain ATCC 43576 / DSM 4855 / Z).
